Transport, extracellular in Thermotoga maritima MSB8
Subsystem of Published model T_Maritima, a genome-scale metabolic model of Thermotoga maritima MSB8. It holds 9 reactions and 6 genes.
The model file names no subsystems; reactions are grouped by the subsystem or pathway that their identifiers have in BiGG, VMH, KEGG or MetaCyc, so a group may be only a fragment of its pathway.

reaction | equation | compartment | EC | gene rule | PMID
ACt2r: acetate reversible transport via proton symport | Acetate [cytoplasm] + H+ [cytoplasm] -> Acetate [extracellular] + H+ [extracellular] | several | - | - | -
CO2t: CO2 transporter via diffusion | CO2 [extracellular] <-> CO2 [cytoplasm] | several | - | S_0001 | -
H2Ot: H2O transport via diffusion | H2O [extracellular] <-> H2O [cytoplasm] | several | - | S_0001 | -
H2St: h2s transport (diffusion) | Hydrogen sulfide [extracellular] <-> Hydrogen sulfide [cytoplasm] | several | - | S_0001 | -
L_LACt2: L-lactate transport in via proton symport | H+ [extracellular] + L-Lactate [extracellular] -> H+ [cytoplasm] + L-Lactate [cytoplasm] | several | - | - | -
MALTTTRabc: maltotetraose transport via ABC system | ATP [cytoplasm] + H2O [cytoplasm] + Maltotetraose [extracellular] -> ADP [cytoplasm] + H+ [cytoplasm] + Maltotetraose [cytoplasm] + Phosphate [cytoplasm] | several | 3.6.3 | TM_1204 and TM_1203 and TM_1202 | -
NH4t: ammonia reversible transport | Ammonium [extracellular] <-> Ammonium [cytoplasm] | several | - | TM_0402 | -
URAt: uracil transport via facilated diffusion | Uracil [extracellular] <-> Uracil [cytoplasm] | several | - | TM_0819 | -
XTSNt2r: Xanthosine transport via proton symport | H+ [extracellular] + Xanthosine [extracellular] <-> H+ [cytoplasm] + Xanthosine [cytoplasm] | several | - | - | -